PRMT1 complex (Protein arginine N-methyltransferase 1, PRMT1, UniProt Q99873)

Organism: Homo sapiens
EC: 2.1.1.319

Function
Arginine methyltransferase that methylates (mono and asymmetric dimethylation) the guanidino nitrogens of arginyl residues present in proteins such as ESR1, histone H2, H3 and H4, PIAS1, HNRNPA1, HNRNPD, NFATC2IP, SUPT5H, TAF15, EWS, HABP4 and SERBP1 (PubMed:16879614). Constitutes the main enzyme that mediates monomethylation and asymmetric dimethylation of histone H4 'Arg-4' (H4R3me1 and H4R3me2a, respectively), a specific tag for epigenetic transcriptional activation. Together with dimethylated PIAS1, represses STAT1 transcriptional activity, in the late phase of interferon gamma (IFN-gamma) signaling. May be involved in the regulation of TAF15 transcriptional activity, act as an activator of estrogen receptor (ER)-mediated transactivation, play a key role in neurite outgrowth and act as a negative regulator of megakaryocytic differentiation, by modulating p38 MAPK pathway. Methylates FOXO1 and retains it in the nucleus increasing its transcriptional activity. Methylates CHTOP and this methylation is critical for its 5-hydroxymethylcytosine (5hmC)-binding activity (PubMed:25284789). Methylates H4R3 in genes involved in glioblastomagenesis in a CHTOP- and/or TET1-dependent manner (PubMed:25284789).